Phosphatidylserine receptor transcript variant 1 (gene JMJD6, UniProt B2WTI3, HMDBP10993, locus 17q25); also called SubName: Phosphatidylserine receptor, isoform CRA_d

Organism: Homo sapiens
General function: Involved in receptor activity
Domains: JmjC (PF02373)

Associated metabolites
PS(16:0/16:0); PS(18:0/18:1(9Z)); PS(18:0/20:0); PS(18:0/20:4(8Z,11Z,14Z,17Z)); PS(18:0/22:5(7Z,10Z,13Z,16Z,19Z)); PS(18:0/22:6(4Z,7Z,10Z,13Z,16Z,19Z)); PS(14:0/14:0); PS(14:0/14:1(9Z)); PS(14:0/16:0); PS(14:0/16:1(9Z)); PS(14:0/18:0); PS(14:0/18:1(9Z)); PS(14:0/18:2(9Z,12Z)); PS(14:0/18:3(9Z,12Z,15Z)); PS(14:0/20:3(8Z,11Z,14Z)); PS(14:0/20:4(5Z,8Z,11Z,14Z)); PS(14:0/22:6(4Z,7Z,10Z,13Z,16Z,19Z)); PS(14:1(9Z)/14:0); PS(14:1(9Z)/14:1(9Z)); PS(14:1(9Z)/16:0); PS(14:1(9Z)/16:1(9Z)); PS(14:1(9Z)/18:0); PS(14:1(9Z)/18:1(9Z)); PS(14:1(9Z)/18:2(9Z,12Z)); PS(14:1(9Z)/18:3(9Z,12Z,15Z)); PS(14:1(9Z)/20:3(8Z,11Z,14Z)); PS(14:1(9Z)/20:4(5Z,8Z,11Z,14Z)); PS(14:1(9Z)/22:6(4Z,7Z,10Z,13Z,16Z,19Z)); PS(16:0/14:0); PS(16:0/14:1(9Z)); PS(16:0/16:1(9Z)); PS(16:0/18:0); PS(16:0/18:1(9Z)); PS(16:0/18:2(9Z,12Z)); PS(16:0/18:3(9Z,12Z,15Z)); PS(16:0/20:3(8Z,11Z,14Z)); PS(16:0/20:4(5Z,8Z,11Z,14Z)); PS(16:0/22:6(4Z,7Z,10Z,13Z,16Z,19Z)); PS(16:1(9Z)/14:0); PS(16:1(9Z)/14:1(9Z)); PS(16:1(9Z)/16:0); PS(16:1(9Z)/16:1(9Z)); PS(16:1(9Z)/18:0); PS(16:1(9Z)/18:1(9Z)); PS(16:1(9Z)/18:2(9Z,12Z)); PS(16:1(9Z)/18:3(9Z,12Z,15Z)); PS(16:1(9Z)/20:3(8Z,11Z,14Z)); PS(16:1(9Z)/20:4(5Z,8Z,11Z,14Z)); PS(16:1(9Z)/22:6(4Z,7Z,10Z,13Z,16Z,19Z)); PS(18:0/14:0); PS(18:0/14:1(9Z)); PS(18:0/16:0); PS(18:0/16:1(9Z)); PS(18:0/18:0); PS(18:0/18:2(9Z,12Z)); PS(18:0/18:3(9Z,12Z,15Z)); PS(18:0/20:3(8Z,11Z,14Z)); PS(18:0/20:4(5Z,8Z,11Z,14Z)); PS(18:1(9Z)/14:0); PS(18:1(9Z)/14:1(9Z)); PS(18:1(9Z)/16:0); PS(18:1(9Z)/16:1(9Z)); PS(18:1(9Z)/18:0); PS(18:1(9Z)/18:1(9Z)); PS(18:1(9Z)/18:2(9Z,12Z)); PS(18:1(9Z)/18:3(9Z,12Z,15Z)); PS(18:1(9Z)/20:3(8Z,11Z,14Z)); PS(18:1(9Z)/20:4(5Z,8Z,11Z,14Z)); PS(18:1(9Z)/22:6(4Z,7Z,10Z,13Z,16Z,19Z)); PS(18:2(9Z,12Z)/14:0); PS(18:2(9Z,12Z)/14:1(9Z)); PS(18:2(9Z,12Z)/16:0); PS(18:2(9Z,12Z)/16:1(9Z)); PS(18:2(9Z,12Z)/18:0); PS(18:2(9Z,12Z)/18:1(9Z)); PS(18:2(9Z,12Z)/18:2(9Z,12Z)); PS(18:2(9Z,12Z)/18:3(9Z,12Z,15Z)); PS(18:2(9Z,12Z)/20:3(8Z,11Z,14Z)); PS(18:2(9Z,12Z)/20:4(5Z,8Z,11Z,14Z)); PS(18:2(9Z,12Z)/22:6(4Z,7Z,10Z,13Z,16Z,19Z)); PS(18:3(9Z,12Z,15Z)/14:0); PS(18:3(9Z,12Z,15Z)/14:1(9Z)); PS(18:3(9Z,12Z,15Z)/16:0); PS(18:3(9Z,12Z,15Z)/16:1(9Z)); PS(18:3(9Z,12Z,15Z)/18:0); PS(18:3(9Z,12Z,15Z)/18:1(9Z)); PS(18:3(9Z,12Z,15Z)/18:2(9Z,12Z)); PS(18:3(9Z,12Z,15Z)/18:3(9Z,12Z,15Z)); PS(18:3(9Z,12Z,15Z)/20:3(8Z,11Z,14Z)); PS(18:3(9Z,12Z,15Z)/20:4(5Z,8Z,11Z,14Z)); PS(18:3(9Z,12Z,15Z)/22:6(4Z,7Z,10Z,13Z,16Z,19Z)); PS(20:3(8Z,11Z,14Z)/14:0); PS(20:3(8Z,11Z,14Z)/14:1(9Z)); PS(20:3(8Z,11Z,14Z)/16:0); PS(20:3(8Z,11Z,14Z)/16:1(9Z)); PS(20:3(8Z,11Z,14Z)/18:0); PS(20:3(8Z,11Z,14Z)/18:1(9Z)); PS(20:3(8Z,11Z,14Z)/18:2(9Z,12Z)); PS(20:3(8Z,11Z,14Z)/18:3(9Z,12Z,15Z)); PS(20:3(8Z,11Z,14Z)/20:3(8Z,11Z,14Z)); PS(20:3(8Z,11Z,14Z)/20:4(5Z,8Z,11Z,14Z)); PS(20:3(8Z,11Z,14Z)/22:6(4Z,7Z,10Z,13Z,16Z,19Z)); PS(20:4(5Z,8Z,11Z,14Z)/14:0); PS(20:4(5Z,8Z,11Z,14Z)/14:1(9Z)); PS(20:4(5Z,8Z,11Z,14Z)/16:0); PS(20:4(5Z,8Z,11Z,14Z)/16:1(9Z)); PS(20:4(5Z,8Z,11Z,14Z)/18:0); PS(20:4(5Z,8Z,11Z,14Z)/18:1(9Z)); PS(20:4(5Z,8Z,11Z,14Z)/18:2(9Z,12Z)); PS(20:4(5Z,8Z,11Z,14Z)/18:3(9Z,12Z,15Z)); PS(20:4(5Z,8Z,11Z,14Z)/20:3(8Z,11Z,14Z)); PS(20:4(5Z,8Z,11Z,14Z)/20:4(5Z,8Z,11Z,14Z)); PS(20:4(5Z,8Z,11Z,14Z)/22:6(4Z,7Z,10Z,13Z,16Z,19Z)); PS(22:6(4Z,7Z,10Z,13Z,16Z,19Z)/14:0); PS(22:6(4Z,7Z,10Z,13Z,16Z,19Z)/14:1(9Z)); PS(22:6(4Z,7Z,10Z,13Z,16Z,19Z)/16:0); PS(22:6(4Z,7Z,10Z,13Z,16Z,19Z)/16:1(9Z)); PS(22:6(4Z,7Z,10Z,13Z,16Z,19Z)/18:0); PS(22:6(4Z,7Z,10Z,13Z,16Z,19Z)/18:1(9Z)); PS(22:6(4Z,7Z,10Z,13Z,16Z,19Z)/18:2(9Z,12Z)); PS(22:6(4Z,7Z,10Z,13Z,16Z,19Z)/18:3(9Z,12Z,15Z)); PS(22:6(4Z,7Z,10Z,13Z,16Z,19Z)/20:3(8Z,11Z,14Z)); PS(22:6(4Z,7Z,10Z,13Z,16Z,19Z)/20:4(5Z,8Z,11Z,14Z)); PS(22:6(4Z,7Z,10Z,13Z,16Z,19Z)/22:6(4Z,7Z,10Z,13Z,16Z,19Z))

References
PMID 11181995, PMID 18564434